Candidate Homo sapiens genes, from OCR of the figure and alias matching: KEAP1, MAF, TNF, IL6
Candidate Mus musculus genes, from OCR of the figure and alias matching: Keap1, Maf, 106821731, Tnf, Il6

Caption: Schematic diagram of EA regulating antioxidant stress and inflammatory response in POI rats (by Figdraw: http://www.figdraw.com/).
Paper: Preventive Electroacupuncture Alleviates Oxidative Stress and Inflammation via Keap1/Nrf2/HO-1 Pathway in Rats with Cyclophosphamide-Induced Premature Ovarian Insufficiency. Yang Chen, et al. Biomed Res Int. 2022;2022:6718592. PMC9436575, F6
Pathway figure: Preventive Electroacupuncture Alleviates Oxidative Stress and Inflammation via Keap1/Nrf2/HO-1 Pathway in Rats with Cyclophosphamide-Induced Premature Ovarian Insufficiency
